CellML model, repository atalagk/CP-openEHR: Inner medullary lactate production and accumulation: a vasa recta model

Publication: PMID 10966926

This CellML version of the model has been checked in COR and PCEnv and it runs in PCEnv. The model will not run in COR because it does not contain any time derivatives - COR expects the units of the differential equations to be a function of time (not length as it is in this case). However, COR did allow for the units to be checked and they are consistent. The model runs in PCEnv but as yet it does not recreate the published results. This may be due to differences in the defined set of initial conditions. The model author has been contacted and we are currently receiving their help and advice.
S. Randall Thomas here investigates the possibility that recycling of lactate produced by anaerobic glycolysis in the inner medulla of the kidney can provide sufficient of a lactate gradient to contributes significantly to the urine concentrating mechanism.
Assuming (from other sources) that 20% of the glucose delivered to the inner medulla, Thomas uses a mathematical model of the inner medullary vasa recta, based on observed mass distribution and distribution of loops, to investigate a range of plausible values of lactose and glucose permeabilities, to see which values would allow a sufficient accumulation of a lactate gradient to be a significant contributor to urine concentrating ability, in different circumstances of blood flow and diuresis.
The complete original paper reference is cited below:
Inner medullary lactate production and accumulation: a vasa recta model, S. Randall Thomas, 2000, American Journal of Physiology , 279, F468-F481. PubMed ID: 10966926

Component N_x
  N_x = N_0 * exp(-ksh * x)
Component F_DVR_v
  values: F_DVR_v = 3.75 nl min
  d(F_DVR_v)/dx = -(Jv + ksh * F_DVR_v)
Component F_DVR_GLU
  values: F_DVR_GLU = 0.01 pmol min
  d(F_DVR_GLU)/dx = -(JGLU + ksh * F_DVR_GLU)
Component F_DVR_LAC
  values: F_DVR_LAC = 0.01 pmol min
  d(F_DVR_LAC)/dx = -(JLAC + ksh * F_DVR_LAC)
Component F_AVR_v
  values: F_AVR_v = 0.01 nl min
  d(F_AVR_v)/dx = Jv + ksh * F_DVR_v + J_ABS_V
Component F_AVR_GLU
  values: F_AVR_GLU = 0.01 pmol min
  d(F_AVR_GLU)/dx = JGLU + ksh * F_DVR_GLU - JGLY
Component F_AVR_LAC
  values: F_AVR_LAC = 0.01 pmol min
  d(F_AVR_LAC)/dx = JLAC + ksh * F_DVR_LAC + 2 * JGLY
Component JGLU
  values: PGLU = 1.2 nl min mm, sigma_GLU = 0.5
  JGLU = N_x * PGLU * (c_DVR_GLU - c_AVR_GLU) + (1 - sigma_GLU) * Jv * (c_DVR_GLU + c_AVR_GLU) / 2
Component JLAC
  values: PLAC = 33.93 nl min mm, sigma_LAC = 0.5
  JLAC = N_x * PLAC * (c_DVR_LAC - c_AVR_LAC) + (1 - sigma_LAC) * Jv * (c_DVR_LAC + c_AVR_LAC) / 2
Component c_DVR_GLU
  c_DVR_GLU = F_DVR_GLU / F_DVR_v
Component c_AVR_GLU
  c_AVR_GLU = F_AVR_GLU / F_AVR_v
Component c_DVR_LAC
  c_DVR_LAC = F_DVR_LAC / F_DVR_v
Component c_AVR_LAC
  c_AVR_LAC = F_AVR_LAC / F_AVR_v
Component JGLY
  values: Km = 0.1 millimolar, GlyFract = 0.2
  JGLY = N_x * Vmax * c_AVR_GLU / (Km + c_AVR_GLU)
  Vmax = ksh / (N_0 * (1 - exp(-ksh * L))) * GlyFract * F_DVR_G_0
Component J_ABS_V
  J_ABS_V = kv * N_x
Component kv
  values: VolFract = 0.3
  kv = ksh / (N_0 * (1 - exp(-ksh * L))) * VolFract * F_DVR_V_0
Component model_parameters
  values: ksh = 1.213 per mm, L = 4 mm, N_0 = 128, x = 0 mm, c_DVR_GLU_0 = 10 millimolar, b = 4
  Jv = 0.3 * F_DVR_v / (N_0 * b) * N_x
  F_DVR_V_0 = 3.75 * N_0
  x_L = x / L
  F_DVR_G_0 = F_DVR_V_0 * c_DVR_GLU_0